D-Glucose (cpd00027) in ModelSEED biochemistry (part 1 of 2)

formula C6H12O6, charge 0, mass 180.0; SMILES OC[C@H]1OC(O)[C@H](O)[C@@H](O)[C@@H]1O; InChIKey WQZGKKKJIJFFOK-GASJEMHNSA-N

Synonyms: D-(+)-Glucose; D-Glc; D-Glucopyranose; D-glucopyranose; Dextrose; Glc-OH; Glucopyranose; Glucose

KEGG C00031, C00293; MetaCyc Glucopyranose; ChEBI 4167; BiGG glc__D

Formed in:
- H2O + TRHL => 2 D-Glucose (rxn00007, EC 3.2.1.28)
- 2 Sucrose <=> D-Glucose + 1F-beta-D-Fructosylsucrose (rxn00012, EC 2.4.1.99)
- 2 Glucose-1-phosphate <=> D-Glucose + D-glucose-1,6-biphosphate (rxn00013, EC 2.7.1.41)
- H2O + Maltose => 2 D-Glucose (rxn00022, EC 3.2.1.20)
- 2 beta-Glucogallin <=> D-Glucose + 1-O,6-O-Digalloyl-beta-D-glucose (rxn00039, EC 2.3.1.90)
- 2 1-O-Sinapoyl-beta-D-glucose <=> D-Glucose + 1,2-Bis-O-sinapoyl-beta-D-glucoside (rxn00046, EC 2.3.1.103)
- H2O + D-glucose-6-phosphate => Phosphate + D-Glucose (rxn00220, EC 3.1.3.58, 3.1.3.9)
- H2O + Glucose-1-phosphate => Phosphate + D-Glucose (rxn00221, EC 3.1.3.10)
- H2O + CELB => 2 D-Glucose (rxn00222, EC 3.2.1.21, 3.2.1.74)
- H2O + 6-Acetyl-D-glucose => D-Glucose + Acetate + H+ (rxn00235, EC 3.1.1.33)
- H2O + GDP-glucose => D-Glucose + GDP + H+ (rxn00243, EC 3.2.1.42)
- H2O + D-Glucose 6-sulfate => D-Glucose + Sulfate + H+ (rxn00384, EC 3.1.6.3)
- Glucose-1-phosphate + Riboflavin <=> D-Glucose + FMN (rxn00393, EC 2.7.1.42)
- H2O + Sucrose => D-Glucose + D-Fructose (rxn00575, EC 3.2.1.10, 3.2.1.20)
- H2O + Trehalose 6-phosphate <=> D-Glucose + D-glucose-6-phosphate (rxn00606, EC 3.2.1.122, 3.2.1.93)
- H2O + maltose-6-phosphate => D-Glucose + D-glucose-6-phosphate (rxn00607, EC 3.2.1.122)
- H2O + cellobiose 6-phoshate => D-Glucose + D-glucose-6-phosphate (rxn00608, EC 3.2.1.86)
- Phosphate + CELB <=> D-Glucose + Glucose-1-phosphate (rxn00698, EC 2.4.1.20)
- Phosphate + Laminariaceae <=> D-Glucose + Glucose-1-phosphate (rxn00699, EC 2.4.1.31)
- 2 H+ + 2 Glucose-1-phosphate <=> D-Glucose + alpha-D-glucose-1,6-biphosphate (rxn00705, EC 2.7.1.41)
- H2O + LACT => D-Glucose + Galactose (rxn00816, EC 3.2.1.108, 3.2.1.23)
- H2O + Melibiose => D-Glucose + Galactose (rxn00817, EC 3.2.1.22)
- H2O + Cellotriose => D-Glucose + CELB (rxn01051, EC 3.2.1.74)
- H2O + Cholesteryl-beta-D-glucoside => D-Glucose + Cholesterol (rxn01065, EC 3.2.1.104)
- H2O + Glucocerebroside <=> D-Glucose + Ceramide (rxn01089, EC 3.2.1.45, 3.2.1.62)
- Phosphate + Maltose <=> D-Glucose + beta-D-Glucose 1-phosphate (rxn01132, EC 2.4.1.8)
- H2O + Brachiose <=> 2 D-Glucose (rxn01259, EC 3.2.1.10)
- NADP + Sorbitol <=> NADPH + D-Glucose + H+ (rxn01310, EC 1.1.1.21)
- H2O + (R)-Prunasin <=> D-Glucose + Mandelonitrile (rxn01860, EC 3.2.1.118)
- Phosphate + TRHL <=> D-Glucose + beta-D-Glucose 1-phosphate (rxn01966, EC 2.4.1.64)
- L-Malate + 1-O-Sinapoyl-beta-D-glucose <=> D-Glucose + Sinapoyl malate (rxn02382, EC 2.3.1.92)
- H2O + Raucaffricine <=> D-Glucose + Vomilenine (rxn02631, EC 3.2.1.125)
- H2O + Cellotetraose <=> D-Glucose + Cellotriose (rxn02695, EC 3.2.1.74)
- H2O + Cellopentaose => D-Glucose + Cellotetraose (rxn02696, EC 3.2.1.74)
- H2O + Strictosidine => D-Glucose + Strictosidine aglycone (rxn02704, EC 3.2.1.105)
- H2O + Glucobrassicin <=> D-Glucose + Sulfate + H+ + S + 3-Indoleacetonitrile (rxn02865, EC 3.2.1.147)
- L-Inositol + Indole-3-acetyl-beta-1-D-glucoside <=> D-Glucose + Indole-3-acetyl-myo-inositol (rxn03009, EC 2.3.1.72)
- beta-Glucogallin + 1,2,3,6-Tetrakis-O-galloyl-beta-D-glucose => D-Glucose + H+ + Pentagalloyl-beta-D-glucose (rxn03101, EC 2.3.1.143)
- H2O + Celloheptaose <=> D-Glucose + Cellohexaose (rxn03487, EC 3.2.1.74)
- H2O + Cellohexaose => D-Glucose + Cellopentaose (rxn03488, EC 3.2.1.74)
- Phosphate + 2-alpha-D-Glucosyl-D-glucose <=> D-Glucose + beta-D-Glucose 1-phosphate (rxn05025, EC 2.4.1.230)
- Phosphate + TRHL <=> D-Glucose + Glucose-1-phosphate (rxn05026, EC 2.4.1.231)
- H2O [inside] + ATP [inside] + D-Glucose [outside] => ADP [inside] + Phosphate [inside] + D-Glucose [inside] + H+ [inside] (rxn05147, EC 7.5.2.-)
- D-Glucose [outside] + H+ [inside] + D-Mannose [inside] <=> D-Glucose [inside] + H+ [outside] + D-Mannose [outside] (rxn05225)
- D-Glucose [outside] + H+ [outside] <=> D-Glucose [inside] + H+ [inside] (rxn05573)
- H2O + Amylotriose => D-Glucose + Maltose (rxn05746, EC 2.4.1.8, 3.2.1.20)
- H2O => D-Glucose (rxn05807, EC 3.2.1.3, 3.2.1.39)
- H2O + Dolichyl beta-D-glucosyl phosphate <=> D-Glucose + H+ + Dolichyl phosphate (rxn05915, EC 3.1.4.48)
- H2O + Starch <=> D-Glucose + Amylose (rxn06094, EC 3.2.1.33)
- H2O + D-Glucoside <=> D-Glucose + ROH (rxn06403, EC 3.2.1.21)
- Methanol + trans-Cinnamoyl beta-D-glucoside <=> D-Glucose + Methyl cinnamate (rxn06683, EC 2.3.1.152)
- Ethanol + trans-Cinnamoyl beta-D-glucoside <=> D-Glucose + Ethyl cinnamate (rxn06684, EC 2.3.1.152)
- trans-Cinnamoyl beta-D-glucoside + ROH <=> D-Glucose + Alkyl cinnamate (rxn06685, EC 2.3.1.152)
- H2O + Protein alpha-D-glucosyl-1,2-beta-D-galactosyl-L-hydroxylysine <=> D-Glucose + Protein beta-D-galactosyl-L-hydroxylysine (rxn06713, EC 3.2.1.107)
- H2O + Cyanoglycoside <=> D-Glucose + Cyanohydrin (rxn06823, EC 3.2.1.21)
- trans-Cinnamoyl beta-D-glucoside + Optal <=> D-Glucose + Propyl cinnamate (rxn06843, EC 2.3.1.152)
- Phosphate => D-Glucose + beta-D-Glucose 1-phosphate (rxn07015, EC 2.4.1.64, 2.4.1.8)
- Phosphate => D-Glucose + Glucose-1-phosphate (rxn07023, EC 2.4.1.20, 2.4.1.31)
- H2O => 2 D-Glucose (rxn07034, EC 3.2.1.10, 3.2.1.20)
- H2O => D-Glucose + D-Fructose (rxn07037, EC 3.2.1.20)
- H2O => D-Glucose + Galactose (rxn07039, EC 3.2.1.108, 3.2.1.20)
- H2O => D-Glucose + D-glucose-6-phosphate (rxn07049, EC 3.2.1.122, 3.2.1.86)
- Maltose + Amylotriose <=> D-Glucose + Maltotetraose (rxn08126, EC 2.4.1.25, 2.4.1.8)
- Maltose + Maltotetraose <=> D-Glucose + Maltopentaose (rxn08127, EC 2.4.1.25, 2.4.1.8)
- Maltose + Maltopentaose <=> D-Glucose + Maltohexaose (rxn08128, EC 2.4.1.25, 2.4.1.8)
- Maltose + Maltohexaose <=> D-Glucose + Maltoheptaose (rxn08129, EC 2.4.1.25)
- D-Glucose [inside] <=> D-Glucose [outside] (rxn08617)
- H2O + Maltotetraose => D-Glucose + Amylotriose (rxn08933)
- H2O + Maltopentaose => D-Glucose + Maltotetraose (rxn08934)
- H2O + Maltohexaose => D-Glucose + Maltopentaose (rxn08935)
- H2O + Maltoheptaose <=> D-Glucose + Maltohexaose (rxn08936)
- H2O + 1,3-beta-Glucan <=> D-Glucose (rxn09611, EC 3.2.1.39)
- H2O + alpha-Methyl-D-glucoside <=> D-Glucose + Methanol (rxn09978, EC 3.2.1.21)
- H2O + beta-Methylglucoside <=> D-Glucose + Methanol (rxn09979, EC 3.2.1.21)
- 5 H2O + Dextrin <=> 6 D-Glucose (rxn09989)
- 2 H2O + Dextrin <=> 2 D-Glucose (rxn10401)
- H2O + Glycogen <=> D-Glucose + glycogen(n-1) (rxn10533)
- H2O + Lactose-6-phosphate <=> D-Glucose + 6-Phospho-D-galactose (rxn10852, EC 3.2.1.85)
- H2O + amylopectin(n) <=> D-Glucose + amylopectin(n-1) (rxn11055)
- H2O + amylose(n) <=> D-Glucose + amylose(n-1) (rxn11058)
- H2O + glycogen(n) <=> D-Glucose + glycogen(n-1) (rxn11105)
- H2O + lichenan 6-phoshate <=> D-Glucose + D-glucose-6-phosphate (rxn11128)
- Phosphate + Maltose <=> D-Glucose + Glucose-1-phosphate (rxn11139)
- Alcohol + trans-Cinnamoyl beta-D-glucoside <=> D-Glucose + Alkyl cinnamate (rxn11604, EC 2.3.1.152)
- H2O + 1,3-beta-Glucan <=> D-Glucose + 1,3-beta-D-Glucan(n-1) (rxn12867)
- Betanin + 1-Feruloyl-D-glucose <=> D-Glucose + Lampranthin II (rxn14211, EC 2.3.1.-)
- Amaranthin + 1-Feruloyl-D-glucose <=> D-Glucose + Celosianin II (rxn14335, EC 2.3.1.-)
- H2O + Abscisic acid glucose ester => D-Glucose + H+ + (-)-ABA (rxn16569, EC 3.2.1.175)
- Phosphate + Nigerose <=> D-Glucose + beta-D-Glucose 1-phosphate (rxn16781, EC 2.4.1.279)
- Phosphate + 4-O-beta-D-Mannopyranosyl-D-glucopyranose <=> D-Glucose + D-Mannose1-phosphate (rxn16786, EC 2.4.1.281)
- H2O + G00009 <=> D-Glucose + G00171 (rxn31289, EC 3.2.1.106)
- alpha-D-Glucose [outside] <=> D-Glucose [inside] (rxn31356)
- H2O + Melibiose <=> D-Glucose + Galactose (rxn31367, EC 3.2.1.20, 3.2.1.22)
- alpha-Maltose <=> D-Glucose + Amylose (rxn31468)
- H2O + p-Coumaryl alcohol 4-O-glucoside <=> D-Glucose + coumaryl-alcohol (rxn31914, EC 3.2.1.126)
- H2O + indol-3-ylacetothiohydroxamate-O-sulfonate => D-Glucose + Sulfate + H2S + 3-Indoleacetonitrile (rxn32927, EC 3.2.1.147)
- H+ [inside] + Extracellular Glucose [outside] <=> D-Glucose [inside] + H+ [outside] (rxn34070)
- 73 H2O + 225 Phosphate + starch n=300 repeat units (80 repeat units amylose, 220 repeat units amylopectin, corresponds to maize starch) <=> 75 D-Glucose + 225 Glucose-1-phosphate (rxn34268)
- 48 H2O + 250 Phosphate + starch n=300 repeat units (80 repeat units amylose, 220 repeat units amylopectin, corresponds to maize starch) <=> 50 D-Glucose + 250 Glucose-1-phosphate (rxn34269)
- H2O + G00171 <=> D-Glucose + G00010 (rxn34315)
- H2O + G00010 <=> D-Glucose + G00011 (rxn34316)
- H2O + Brachiose <=> D-Glucose + alpha-D-Glucose (rxn39310, EC 3.2.1.10)
- L-Inositol + Indole-3-acetyl-beta-1-D-glucose <=> D-Glucose + Indole-3-acetyl-myo-inositol (rxn39456, EC 2.3.1.72)
- H2O + (Glc)3(GlcNAc)2(Man)9(Asn)1 <=> D-Glucose + (Glc)2(GlcNAc)2(Man)9(Asn)1 (rxn39572)
- H2O + (Glc)2(GlcNAc)2(Man)9(Asn)1 <=> D-Glucose + (Glc)1(GlcNAc)2(Man)9(Asn)1 (rxn39573)
- H2O + (Glc)1(GlcNAc)2(Man)9(Asn)1 <=> D-Glucose + (GlcNAc)2(Man)9(Asn)1 (rxn39574)
- Sucrose <=> D-Glucose + (Fru)1(*)2 (rxn39597)
- H2O + (Glc)2(P)1 <=> D-Glucose + D-glucose-6-phosphate (rxn39607)
- 2 Sucrose <=> D-Glucose + (Fruf)2(Glc)1 (rxn39614)
- 6-Tuliposide A => D-Glucose + Tulipalin A (rxn40279, EC 4.2.99.22)
- H2O + Protodioscin <=> D-Glucose + 26-Deglucoprotodioscin (rxn40306, EC 3.2.1.186)
- H2O + Avenacoside B <=> D-Glucose + 26-Desgluco-avenacoside B (rxn40338, EC 3.2.1.188)
- 3 H2O + Dioscin => D-Glucose + 2 L-Rhamnose + Diosgenin (rxn40339, EC 3.2.1.189)
- H2O + Ginsenoside Rf => D-Glucose + ginsenoside Rh1 (rxn40494)
- cyanidin 3-O-glucoside-7-O-(6-O-(4-O-(glucosyl)-oxybenzoyl)-glucoside) + 1-O-4-hydroxybenzoyl-beta-D-glucose <=> D-Glucose + H+ + cyanidin 3-O-glucoside-7-O-(6-O-(4-O-(6-O-(p-hydroxybenzoyl)-glucosyl)-oxybenzoyl)-glucoside) (rxn40596)
- 2 H2O + ginsenoside Rd => 2 D-Glucose + (3beta,12beta)-3,12-dihydroxydammar-24-en-20-yl beta-D-glucopyranoside (rxn40688, EC 3.2.1.191, 3.2.1.z)
- H2O + Lotaustralin => D-Glucose + (2R)-2-Hydroxy-2-methylbutanenitrile (rxn40710, EC 3.2.1.21)
- H2O + H+ + glucosyl 3-quercetin <=> D-Glucose + Quercetin (rxn40751)
- H2O + D-glucose-1-phosphates => Phosphate + D-Glucose (rxn40756)
- H2O + 6-O-indol-3-ylacetyl-beta-D-glucose => D-Glucose + H+ + Indoleacetate (rxn40759)
- H2O + Linustatin <=> D-Glucose + Linamarin (rxn40791)
- Deoxypumiloside => D-Glucose + Camptothecin (rxn41051)
- 2 Sucrose <=> D-Glucose + Levan n (rxn41063, EC 2.4.1.10)
- H2O + ginsenoside F2 => D-Glucose + (3beta,12beta)-3,12-dihydroxydammar-24-en-20-yl beta-D-glucopyranoside (rxn41094, EC 3.2.1.193)
- H2O + Sucrose => D-Glucose + beta-D-Fructose (rxn41127, EC 3.2.1.26, 3.2.1.48)
- Ternatin C5 + 1-O-coumaroyl-beta-D-glucose <=> D-Glucose + H+ + ternatin C3 (rxn41225)
- H2O + Celloheptaose => D-Glucose + Maltohexaose (rxn41233)
- Maltose => D-Glucose + 1,5-Anhydro-D-fructose (rxn41354, EC 4.2.2.13)
- H2O + Daidzin <=> D-Glucose + H+ + Daidzein (rxn41390)
- beta-Glucogallin + Pentagalloyl-beta-D-glucose <=> D-Glucose + 2-O-digalloyl-1,3,4,6-tetra-O-beta-D-galloylglucose (rxn41457)
- H2O + Truncated-Limit-Dextrins <=> D-Glucose + CPD0-1027 (rxn41637, EC 3.2.1.33)
- Picrocrocin + deltaH <=> D-Glucose + Safranal (rxn41639, EC 4.2.99.-)
- Glucarate + 1-O-Sinapoyl-beta-D-glucose <=> D-Glucose + O-Sinapoylglucarate (rxn41656)
- H2O + Glucosinolates <=> D-Glucose + H+ + THIOHYDROXIMATE-O-SULFATES (rxn41797, EC 3.2.1.147)
- 2 H2O + ginsenoside Rb2 => D-Glucose + L-Arabinose + ginsenoside F2 (rxn41805)
- H2O + ginsenoside C-Mc1 => D-Glucose + ginsenoside C-Mc (rxn41827)
- H2O + ginsenoside Rb1 <=> D-Glucose + ginsenoside Rd (rxn41875)
- H2O + (2R)-4-hydroxy-3-oxo-3,4-dihydro-2H-1,4-benzoxazin-2-yl beta-D-glucopyranoside => D-Glucose + DIBOA (rxn41922, EC 3.2.1.182)
- H2O + 6-methoxypodophyllotoxin 7-glucoside => D-Glucose + 6-methoxypodophyllotoxin (rxn41990)
- H2O + Glucoraphanin <=> D-Glucose + H+ + 2-[4-(methylsulfanyl)butyl]-sulfinylhydroximate-O-sulfate (rxn42104)
- 2 H2O + ginsenoside Rc => 2 D-Glucose + ginsenoside C-Mc (rxn42209)
- 1-O-Sinapoyl-beta-D-glucose + cyanidin 3-O-[6-O-(4-O-beta-D-glucosyl-p-coumaroyl)-2-O-(beta-D-xylosyl)-beta-D-glucosyl]-5-O-(6-O-malonyl-beta-D-glucoside) <=> D-Glucose + cyanidin 3-O-[2-O-(2-O-(sinapoyl)-bata-D-xylopyranosyl) 6-O-(4-O-(beta-D-glucopyranosyl)-p-coumaroyl-bata-D-glucopyranoside] 5-O-[6-O-(malonyl) bata-D-glucopyranoside] (rxn42245, EC 2.3.1.al)
- D-Glucose <=> D-Glucose (rxn42277)
- H2O + Xyl-alpha(1,6)-Glc <=> D-Glucose + alpha-D-Xylose (rxn42347, EC 3.2.1.177)
- beta-Glucogallin + 4-O-digalloyl-1,2,3,6-tetra-O-beta-D-galloylglucose <=> D-Glucose + 2,4-O-digalloyl-1,3,6-tri-O-beta-D-galloylglucose (rxn42357)
- Cyanidin 3-O-glucoside + 1-O-beta-D-malylglucose <=> D-Glucose + cyanidin 3-O-(6"-O-malyl-beta-D-glucoside) (rxn42377)
- 2 H2O + Ginsenoside Re => D-Glucose + L-Rhamnose + Ginsenoside F1 (rxn42425, EC 3.2.1.194)
- H2O + quercetin 3,4'-O-diglucoside <=> D-Glucose + quercetin 4'-O-glucoside (rxn42448)
- H2O + afrormosin-7-O-glucoside <=> D-Glucose + H+ + Afrormosin (rxn42461)
- Pedunculagin <=> D-Glucose + 3 H+ + 2 Ellagic acid (rxn42483, EC 3.1.1.M1)
- meso-Tartrate + 1-O-coumaroyl-beta-D-glucose <=> D-Glucose + (2R,3S)-trans-coutarate (rxn42486)
- H2O + 2-(alpha-D-glucopyranosyl)glycerol => D-Glucose + Glycerol (rxn42503, EC 3.2.1.M9)
- 1-O-4-hydroxybenzoyl-beta-D-glucose + delphinidin 3-O-rutinoside-7-O-(6-O-(4-O-(glucosyl)-oxybenzoyl)-glucoside) <=> D-Glucose + H+ + delphinidin 3-O-rutinoside-7-O-(6-O-(4-O-(6-O-(p-hydroxybenzoyl)-glucosyl)-oxybenzoyl)-glucoside) (rxn42544)
- H2O + alkenyl-glucosinolate <=> D-Glucose + H+ + Alkenyl-Thiohydroximate-O-Sulfates (rxn42550)
- 2 H2O + ginsenoside Rb2 => 2 D-Glucose + ginsenoside C-Y (rxn42578)
- H2O + ginsenoside C-O => D-Glucose + ginsenoside C-Y (rxn42584)
- H2O + 3-Ketolactose => D-Glucose + 3-Keto-beta-D-galactose (rxn42621, EC 3.2.1.23)
- H2O + Indole-3-acetyl-beta-1-D-glucose => D-Glucose + H+ + Indoleacetate (rxn42700)
- beta-Glucogallin + 3-O-digalloyl-1,2,4,6-tetra-O-beta-D-galloylglucose <=> D-Glucose + 3-O-trigalloyl-1,2,4,6-tetra-O-beta-D-galloylglucose (rxn42708)
- H2O + 4-O-indol-3-ylacetyl-beta-D-glucose => D-Glucose + H+ + Indoleacetate (rxn42733)
- 2 H2O + Ginsenoside Rf => 2 D-Glucose + Protopanaxatriol (rxn42748)
- 1-Feruloyl-D-glucose + cyanidin 3-O-(6-O-beta-D-glucosyl-2-O-beta-D-xylosyl-beta-D-galactoside) <=> D-Glucose + H+ + cyanidin O-O-[6-O-(6-O-feruloyl-beta-D-glucosyl)-2-O-beta-D-xylosyl-beta-D-galactoside] (rxn42790, EC 2.3.1.213)
- Betanin + 1-O-coumaroyl-beta-D-glucose <=> D-Glucose + lampranthin I (rxn42939)
- beta-Glucogallin + (-)-Epicatechin <=> D-Glucose + (-)-epicatechin-3-O-gallate (rxn43189)
- H2O + genistin <=> D-Glucose + Genistein (rxn43211)
- H2O + 6-Glc-Protopanaxatriol-ginsenosides <=> D-Glucose + Protopanaxatriol-type-6OH-ginsenosides (rxn43305)
- H2O + Oleuropein => D-Glucose + methyl (2S,3E,4S)-4-{2-[2-(3,4-dihydroxyphenyl)ethoxy]-2-oxoethyl}-3-ethylidene-2-hydroxy-3,4-dihydro-2H-pyran-5-carboxylate (rxn43323, EC 3.2.1.206)
- 2 H+ + Gluconolactone + 2 e- <=> D-Glucose (rxn43358)
- H2O + 2-phenylethylglucosinolate <=> D-Glucose + H+ + 2-(2-phenylethyl)-thiohydroximate-O-sulfate (rxn43363)
- H2O + Maltodextrins <=> D-Glucose + Maltose (rxn43391)
- H2O + 1,2-D-Glucosyl-5-D-(galactosyloxy)-L-lysine-procollagen <=> D-Glucose + PROCOLLAGEN-5-GALACTOSYLOXY-L-LYSINE (rxn43494, EC 3.2.1.107)
- H2O + CPD-166 <=> D-Glucose + H+ + DOLICHOLP (rxn43541, EC 3.1.4.48)
- H2O + (R)-2-hydroxy-but3-enyl-glucosinolate <=> D-Glucose + H+ + (E,3R)-2-(3-hydroxybutenyl)-thiohydroximate-O-sulfate (rxn43584)
- Xyloglucan <=> D-Glucose + beta D-Galactose + L-Fucose + alpha-D-Xylose (rxn43704)
- 1-O-Sinapoyl-beta-D-glucose + arabidopsis anthocyanin A5 <=> D-Glucose + arabidopsis anthocyanin A9 (rxn43743)
- H2O + Ononin <=> D-Glucose + H+ + Formononetin (rxn43838)
- 1-O-beta-D-Glucopyranosyl anthranilate + des-acyl avenacin A <=> D-Glucose + des-methyl avenacin A-1 (rxn43854)
- H2O + ginsenoside Rb3 => D-Glucose + ginsenoside C-Mx1 (rxn43941)
- H2O + Linamarin => D-Glucose + Acetone cyanhydrin (rxn43957)
- H2O + CPD0-1027 <=> D-Glucose (rxn44020)
- 2 H2O + 6-Gly-Glc-Protopanaxatriol-ginsenosides <=> D-Glucose + Monosaccharides + Protopanaxatriol-type-6OH-ginsenosides (rxn44033)
- H2O + Dhurrin <=> D-Glucose + (S)-4-Hydroxymandelonitrile (rxn44037)
- 2 H2O + ginsenoside Rb1 => 2 D-Glucose + gypenoside LXXV (rxn44046)
- H2O + 3GlcGlc-Protopanaxadiol-ginsenosides <=> D-Glucose + 3Glc-Protopanaxadiol-ginsenosides (rxn44100)
- H2O + dalcochinin glucoside <=> D-Glucose + 12-dihydroamorphigenin (rxn44153)
- H2O + 6-O-methyl-N-deacetylisoipecoside => D-Glucose + 6-O-methyl-N-deacetylisoipecoside aglycon (rxn44154)
- H2O + sinalbin <=> D-Glucose + H+ + (E)-2-(4-hydroxyphenyl)-N-(sulfonatooxy)ethenimidothioate (rxn44263)
- 2 H2O + ginsenoside Rc => D-Glucose + L-Arabinofuranose + ginsenoside F2 (rxn44525)
- 1-4-alpha-D-Glucan <=> D-Glucose + 1,5-Anhydro-D-fructose (rxn44559)
- 2 H2O + ginsenoside Rg2 => D-Glucose + L-Rhamnose + Protopanaxatriol (rxn44670)
- H2O + ginsenoside Rd => D-Glucose + 20(S)-ginsenoside Rg3 (rxn44793)
- aloenin => D-Glucose + hexaketide pyrone (rxn44814)
- beta-Glucogallin + Pentagalloyl-beta-D-glucose <=> D-Glucose + 3-O-digalloyl-1,2,4,6-tetra-O-beta-D-galloylglucose (rxn44850)
- H2O + ginsenoside Rb2 => D-Glucose + ginsenoside C-O (rxn44880)
- H2O + protodioscin <=> D-Glucose + 26-degluco-protodioscin (rxn44932, EC 3.2.1.186)
- H2O + podophyllotoxin 7-glucopyranoside => D-Glucose + Podophyllotoxin (rxn44935)
- H2O + 2-O-(alpha-D-Glucopyranosyl)-D-glycerate <=> D-Glucose + Glycerate (rxn44954, EC 3.2.1.au)
- beta-Glucogallin + 2-O-digalloyl-1,3,4,6-tetra-O-beta-D-galloylglucose <=> D-Glucose + 2,4-O-digalloyl-1,3,6-tri-O-beta-D-galloylglucose (rxn44992)
- H2O + ginsenoside Rb1 => D-Glucose + gypenoside XVII (rxn45030)
- H2O + Glucotropeolin <=> D-Glucose + H+ + benzylglucosinolate aglycone (rxn45239)
- H2O + gypenoside XVII <=> D-Glucose + ginsenoside F2 (rxn45320)